Reaction: H2O + Peptidyl-L-arginine <-> NH3 + Protein L-citrulline (SABIO-RK)
KEGG Reaction: R02621